Pathway figure: Eventsm during signal transduction pathway induced by ABA leading to stomatal closure
Paper: Abscisic Acid-Induced Stomatal Closure: An Important Component of Plant Defense Against Abiotic and Biotic Stress. Pulimamidi Bharath, et al. Front Plant Sci. 2021;12:615114. PMC7969522, F1

Caption: Schematic representation of eventsm during signal transduction pathway induced by ABA leading to stomatal closure. Binding of ABA to its receptor (PYR/PYL/RCAR) blocks the function of PP2C. As a result, OST1, which stays phosphorylated, activates multiple components like NADPH oxidase (to generate ROS) and anion channels [quick anion channel 1 (QUAC1) and slow anion channel 1 (SLAC1)] to trigger anion efflux. The secondary messengers: ROS, NO, and cytosolic Ca2+, exert multiple effects. The rise in cytosolic pH, another secondary messenger, appears to stimulate NADPH oxidase, but neither the origin nor the mode of pH action is understood. The high levels of ROS can promote NO production with the involvement of mitogen-activated protein kinases and elevate pH and Ca2+ in the cytosol. In turn, Ca2+ can activate RBOH-D/F and elevate ROS levels. The rise in NO downregulates K+ inward channels and elevates cytosolic Ca2+ levels through cyclic guanosine monophosphate (cGMP) and cyclic ADP ribose (cADPR). An increase in Ca2+ can activate calcium-dependent protein kinases to facilitate a further influx of Ca2+ from outside. Ca2+-activated calcium-dependent protein kinases stimulate SLAC1 and S-type anion channel 3 while inhibiting K+ influx through K+in channels. When present, NO activates two enzymes, phospholipase C and phospholipase D (PLD), resulting in the synthesis of inositol 1,4,5-triphosphate (IP3) phosphatidic acid. In turn, IP3 releases Ca2+ levels from internal stores of plant cells, while phosphatidic acid can stimulate NADPH oxidase and inhibit the inward K+ channel. ABA can stimulate the formation of sphingosine 1-phosphate (S1P) and phytosphingosine-1P, which activate PLD through G-protein α-subunit 1 (GPA1). NO can promote K+ efflux channels and cytosolic alkalization while inhibiting K+ influx channels via calcium-dependent protein kinases. These three secondary messengers involved in ABA signaling, namely ROS, NO, Ca2+, and their interactions, play a significant role in regulating stomatal closure. Ion channels are terminal points of signal transduction, causing the loss of turgor in guard cells and stomatal closure. Further details are described in the text. Arrows (→) indicate stimulation, and the symbol ⊣ represents inhibition. Abbreviations used here are listed in the .
